ZNF396: innate immunity interactions
Curated in InnateDB. Organism: Homo sapiens.

- ZNF396 interacts with PGBD1 (physical association). anti tag coimmunoprecipitation, epithelial cell, embryonic kidney cell line, PMID 26186194
- ZNF396 interacts with SCAND1 (physical association). anti tag coimmunoprecipitation, epithelial cell, embryonic kidney cell line, PMID 26186194
- ZNF396 interacts with SCAND3 (physical association). anti tag coimmunoprecipitation, epithelial cell, embryonic kidney cell line, PMID 26186194
- ZNF396 interacts with ZKSCAN3 (physical association). anti tag coimmunoprecipitation, epithelial cell, embryonic kidney cell line, PMID 26186194
- ZNF396 interacts with ZKSCAN4 (physical association). anti tag coimmunoprecipitation, epithelial cell, embryonic kidney cell line, PMID 26186194
- ZNF396 interacts with ZNF174 (physical association). anti tag coimmunoprecipitation, epithelial cell, embryonic kidney cell line, PMID 26186194
- ZNF396 interacts with ZNF192 (physical association). anti tag coimmunoprecipitation, epithelial cell, embryonic kidney cell line, PMID 26186194
- ZNF396 interacts with ZNF24 (physical association). anti tag coimmunoprecipitation, epithelial cell, embryonic kidney cell line, PMID 26186194
- ZNF396 interacts with ZNF445 (physical association). anti tag coimmunoprecipitation, epithelial cell, embryonic kidney cell line, PMID 26186194
- ZNF396 interacts with ZNF446 (physical association). anti tag coimmunoprecipitation, epithelial cell, embryonic kidney cell line, PMID 26186194
- ZNF396 interacts with ZSCAN18 (physical association). anti tag coimmunoprecipitation, epithelial cell, embryonic kidney cell line, PMID 26186194
- ZNF396 interacts with ZSCAN20 (physical association). anti tag coimmunoprecipitation, epithelial cell, embryonic kidney cell line, PMID 26186194